EC 1.14.19.52: camalexin synthase

Reaction catalysed:
- 2-(L-cystein-S-yl)-2-(1H-indol-3-yl)-acetonitrile + 2 reduced [NADPH--hemoprotein reductase] + 2 O2 = camalexin + hydrogen cyanide + 2 oxidized [NADPH--hemoprotein reductase] + CO2 + 4 H2O + 2 H(+)
Other names: bifunctional dihydrocamalexate synthase/camalexin synthase; CYP71B15
Comments:
- This P450 enzyme, which has been characterized from the plant Arabidopsis thaliana, catalyzes the last two steps in the biosynthesis of camalexin, the main phytoalexin in that plant.
- The enzyme catalyzes two successive oxidation events.
- During the first of oxidation the enzyme introduces a C-N double bond, liberating hydrogen cyanide, and during the second oxidation it catalyzes a decarboxylation.
- Formerly EC 1.3.1.n2.
Class: Oxidoreductases (EC 1.-.-.-) > Acting on paired donors, with incorporation or reduction of molecular oxygen. The oxygen incorporated need not be derived from O2 (EC 1.14.-.-) > With oxidation of a pair of donors resulting in the reduction of molecular oxygen to two molecules of water (EC 1.14.19.-)
Rhea reactions: 2-(L-cystein-S-yl)-2-(1H-indol-3-yl)-acetonitrile + 2 reduced [NADPH--hemoprotein reductase] + 2 O2 = camalexin + hydrogen cyanide + 2 oxidized [NADPH--hemoprotein reductase] + CO2 + 4 H2O + 2 H(+) (RHEA:52776)

Swiss-Prot proteins (1 in 1 organisms):
- Arabidopsis thaliana (Mouse-ear cress): CYP71B15 (Q9LW27)
